Mrps9 (MGI:MGI:1916777)
Organism: Mus musculus
Type: Gene Ontology causal activity model

Other statements:
- Mrps9 (located in mitochondrion) [high throughput direct assay: PMID 18614015]